Gentamicin C2 (cpd01388) in ModelSEED biochemistry

formula C20H46N5O7, charge 5, mass 468.0; SMILES C[NH2+][C@@H]1[C@@H](O)[C@@H](O[C@@H]2[C@@H](O)[C@H](O[C@H]3O[C@H]([C@@H](C)[NH3+])CC[C@H]3[NH3+])[C@@H]([NH3+])C[C@H]2[NH3+])OC[C@]1(C)O; InChIKey XUFIWSHGXVLULG-IDLVJFIQSA-S

Synonyms: gentamycin C2

KEGG C02033; MetaCyc CPD-14211

Formed in:
- H2O [inside] + ATP [inside] + Gentamicin C2 [inside] => ADP [inside] + Phosphate [inside] + H+ [inside] + Gentamicin C2 [outside] (rxn18827, EC 3.6.3.44)
- JI-20B + 2 Donor-H2 <=> 2 H2O + Gentamicin C2 + 2 Acceptor (rxn23493)
Consumed in:
- S-Adenosyl-L-methionine + Gentamicin C2 <=> S-Adenosyl-homocysteine + H+ + Gentamicin C1 (rxn23494, EC 2.1.1.-)
- Gentamicin C2 <=> gentamicin C2a (rxn23495, EC 5.1.99.-)